# LRRC46
Organism: Homo sapiens
Identifier: Q96FV0
Protein name: Leucine-rich repeat-containing protein 46

Regulation collected from pathway and interaction resources:
FOXP3 (Forkhead box protein P3) regulates transcription of LRRC46 [HTRIdb; PMID 20554955]

Intercellular roles and location: intracellular